Occurrence, Biosynthesis, and Health Benefits of Anthocyanins in Rice and Barley
Occurrence, Biosynthesis, and Health Benefits of Anthocyanins in Rice and Barley. Essam A. ElShamey, et al. Int J Mol Sci. 2025 Jul;26(13). PMC12250165, F1

Cyanidin-3-glucoside biosynthesis pathway
